1-(4-(octahydropyrido(1,2-a)pyrazin-2-yl)phenyl)-2-phenyl-1,2,3,4-tetrahydroisoquinolin-6-ol
Homo sapiens, Comparative Toxicogenomics Database, MeSH C496950

Interactions in context:
- 1-(4-(octahydropyrido(1,2-a)pyrazin-2-yl)phenyl)-2-phenyl-1,2,3,4-tetrahydroisoquinolin-6-ol binds to and results in decreased activity of ESR1 protein (PMID 15658851)
